Cytochrome P450 3A43 (CYP3A43, UniProt Q9HB55)

Organism: Homo sapiens
Cofactors: Heme
EC: 1.14.14.1

Reactions catalysed:
Cyclophosphamide + Oxygen + Water => Chloroacetaldehyde + 3-Dechloroethylifosfamide + Hydrogen peroxide
4-Hydroxycyclophosphamide + NAD => 4-Ketocyclophosphamide + NADH

Function:
Exhibits low testosterone 6-beta-hydroxylase activity.